L-Arabinans (cpd27354) in ModelSEED biochemistry

formula C20H32O16R2, charge 0; SMILES *C[C@@H]1O[C@@H](OC[C@@H]2O[C@@H](OC[C@@H]3O[C@@H](OC[C@@H]4O[C@@H](O*)[C@H](O)[C@H]4O)[C@H](O)[C@H]3O)[C@H](O)[C@H]2O)[C@H](O)[C@H]1O

Synonyms: an L-arabinan

MetaCyc L-Arabinans

Consumed in:
- H2O + L-Arabinans <=> 1-5-L-Arabinooligosaccharides (rxn18012, EC 3.2.1.99)
- L-Arabinans <=> 1-5-L-Arabinooligosaccharides (rxn47786)